4'-hydroxytolbutamide
Homo sapiens, Comparative Toxicogenomics Database, MeSH C516573

Interactions in context:
- [CYP2C19 protein results in increased hydroxylation of Tolbutamide] which results in increased chemical synthesis of 4'-hydroxytolbutamide (PMID 30500380)
- CYP2C9 protein results in increased chemical synthesis of 4'-hydroxytolbutamide (PMID 21915887)
- [CYP2C9 protein results in increased metabolism of Tolbutamide] which results in increased chemical synthesis of 4'-hydroxytolbutamide (PMID 32198085)
- Sulfaphenazole inhibits the reaction [CYP2C9 protein results in increased chemical synthesis of 4'-hydroxytolbutamide] (PMID 21915887)
- Ticlopidine inhibits the reaction [CYP2C9 protein results in increased chemical synthesis of 4'-hydroxytolbutamide] (PMID 21915887)
